(R)-pantothenate biosynthesis in Acinetobacter baumannii (strain AYE)

Class: Cofactor biosynthesis

Sub-pathway: (R)-pantoate from 3-methyl-2-oxobutanoate
Step 1 of 2: 3-methyl-2-oxobutanoate hydroxymethyltransferase, gene panB (ABAYE3175), UniProt B0V5M5, EC 2.1.2.11
  (6R)-5,10-methylene-5,6,7,8-tetrahydrofolate + 3-methyl-2-oxobutanoate + H2O = 2-dehydropantoate + (6S)-5,6,7,8-tetrahydrofolate [RHEA:11824]
  Cofactors: Mg(2+)
  Location: Cytoplasm
  Function: Catalyzes the reversible reaction in which hydroxymethyl group from 5,10-methylenetetrahydrofolate is transferred onto alpha-ketoisovalerate to form ketopantoate.
  Evidence for the pathway: by sequence model

Sub-pathway: beta-alanine from L-aspartate
Step 1 of 1: Aspartate 1-decarboxylase, gene panD (ABAYE2984), UniProt B0V8G1, EC 4.1.1.11
  L-aspartate + H(+) = beta-alanine + CO2 [RHEA:19497]
  Cofactors: pyruvate
  Location: Cytoplasm
  Evidence for the pathway: by sequence model

Sub-pathway: (R)-pantothenate from (R)-pantoate and beta-alanine
Step 1 of 1: Pantothenate synthetase, gene panC (ABAYE3174), UniProt B0V5P7, EC 6.3.2.1
  (R)-pantoate + beta-alanine + ATP = (R)-pantothenate + AMP + diphosphate + H(+) [RHEA:10912]
  Location: Cytoplasm
  Evidence for the pathway: by sequence model
